Homocysteine metabolism, folate cycle and methyl transfer reactions
DNA Methylation Dysfunction in Chronic Kidney Disease. Diego Ingrosso, et al. Genes (Basel). 2020 Jul;11(7):811. PMC7397141, F2

Homocysteine metabolism, folate cycle and methyl transfer reactions. Methionine is supplied by the diet; in that it is an essential amino acid. Homocysteine is generated from methionine through three subsequent reactions: (I) the expensive biosynthesis of S-adenosylmethionine (SAM) by the consumption of all phosphate bonds of ATP; (II) Methyl transfer from SAM to over fifty different acceptors, including small molecules and macromolecules (nucleic acids and proteins); (III) Hydrolysis of SAM demethylated product: S-adenosylhomocysteine (SAH) yielding adenosine and homocysteine. SAH is a powerful competitive inhibitor of SAM-dependent methyltransferases, therefore its enzymatic disposal is crucial to prevent its buildup within the cell thus creating the conditions for such inhibition to actually take place. (IV) homocysteine in turn can be re-methylated to methionine, though a couple of “rescue” reactions, dependent on either 5-methyltetrahydrofolate (5 -CH3-THF), as the major reaction also requiring cobalamine (vit. B12) as well, or betaine as a secondary reaction. Reactions, from reaction I to IV, define the methionine–homocysteine cycle. Alternatively, homocysteine can be transsulfurated to cysteine in a pyridoxal phosphate (vit. B6) -dependent pathway. One of the major products of further cysteine metabolism is the biosynthesis of glutathione (GSH) a major intracellular scavenger for reactive oxygen species (ROS). An alternative product of transsulfuration is hydrogen sulfide (H2S), the third gaseous vasodilator, after NO and CO. Interestingly enough, folates are involved in both DNA methylation, though the replenishment of the methionine–homocysteine cycle, and DNA biosynthesis, in that 5,10-methylenetetrahydrofolate (5,10 -CH2-THF) and formyl-THF are needed for the biosynthesis of important DNA nucleotide building blocks. In case of homocysteine remethylation, the CH3-THF cosubstrate for this methionine rescue pathway is generated by the catalytic activity of the enzyme methylenetetrahyfolate reductase (MTHFR; EC 1.5.1.20) (not shown).
